5-arachidonylglycerol_biosynthesis
Source: PANTHER, through Pathway Commons. Organism: Homo sapiens.
Genes (7): DAGLA, LIPH, LPL, PLA1A, PLCB1, PLCB2, PLCB3
Small molecules (2): 2-arachidonoylglycerol; phosphatidylinositol
Pathway Commons derived these pairs by rule from the database's reactions. Any PMIDs belong to those reactions, and may not test the pair.

Relations between its molecules:
- PLCB1 catalyses a step that precedes the step catalysed by DAGLA [PMID 1333955, 1374290, 1376928, 1599430, 1644792, 1705565 and 25 more]; LPL.
- PLCB2 catalyses a step that precedes the step catalysed by DAGLA [PMID 1333955, 1374290, 1376928, 1599430, 1644792, 1705565 and 23 more]; LPL.
- PLCB3 catalyses a step that precedes the step catalysed by DAGLA [PMID 1333955, 1374290, 1376928, 1599430, 1644792, 1705565 and 23 more]; LPL [PMID 1644792, 1969408, 2167438, 7607669, 7612006, 7633416 and 17 more].
- phosphatidylinositol is consumed under control of LIPH, PLA1A, PLCB1, PLCB2, PLCB3.
- DAGLA controls production of 2-arachidonoylglycerol [PMID 8050374, 8113807, 10348910, 14610053, 19126434, 20147530].
- LPL controls production of 2-arachidonoylglycerol.